Reaction: 2-Oxobutyrate + Asparagine <-> Aminobutyrate + Ketoacid (SABIO-RK)
MetaNetX Reaction: MNXR133111

Aedes aegypti: kynurenine---oxoglutarate transaminase (EC 2.6.1.7), KAT (Q95VY4). Source: Cysteine and keto acids modulate mosquito kynurenine aminotransferase catalyzed kynurenic acid production (PMID 15556614).
  - 2-Oxobutyrate + Asparagine => Ketoacid + Aminobutyrate; rate law Michaelis-Menten; recombinant; pH 8.5, 45 °C; kcat/Km(Asparagine) 633.3 M^-1 s^-1, concentration(2-Oxobutyrate) 0.01 M, Km(Asparagine) 0.0061 ± 0.0008 M, kcat 3.833 ± 0.1667 s^-1, concentration(unknown compound) 0.04 mg/ml, concentration(Asparagine) 0.0004 to 0.1 M